# hsa-miR-766-5p

Organism: Homo sapiens
Source: DIANA-TarBase

Experimentally supported targets (82):
AAK1, ACTB, ALDH16A1, ANKRD17, ANKRD52, ANXA7, C5orf24, CASR, CCDC6, CDC42SE1, CDK12, CDKN1A, CNOT6L, COG2, CRYBG1, EHD1, EZR, FARSB, FECH, GLUL, GPR132, GSK3A, HBP1, HERPUD1, HNRNPR,
HYOU1, IL21R, LIN9, LONRF1, LSS, LY75, LYNX1, MBNL2, MED18, MED23, MRPL19, NAA50, NRBP1, NUFIP2, NUP153, OAS3, PGLS, PIAS1, PIK3CD, PIP4K2B, POLR3D, PRKAB2, PRR12, PRUNE1, RBM27,
REV3L, RHOH, RIPK2, RNF26, RPP30, SAMD4A, SAP18, SERPINB9, SIN3A, SMAD7, SMC1A, SNRNP200, SSRP1, TCP11L1, TENT2, TET3, TEX261, THAP1, TJP2, TM7SF2, TNFSF9, TRIP12, TSPAN31, TUT1, UBE4A,
USP34, UTP4, VEZT, VPS13C, VPS52, YTHDF3, ZNF706
